alcamb (ZFIN:ZDB-GENE-030131-1768)
GO-CAM causal activity model. Organism: Danio rerio.

Annotated activities:
- alcamb has identical protein binding [PMID 18296487]
- alcamb acts causally upstream of or within retinal ganglion cell axon guidance [PMID 19107846]
- alcamb acts causally upstream of or within axonogenesis involved in innervation [PMID 19107846]
- alcamb acts causally upstream of or within forebrain cell migration [PMID 20005219]
Other statements:
- alcamb (located in axon) [PMID 19107846]